# ICD-11 International Classification of Diseases (part 7 of 21)
KEGG BRITE hierarchy br08411

09 Diseases of the visual system:
        9B10.1Y Other specified infantile or juvenile cataract
        9B10.1Z Infantile or juvenile cataract, unspecified
      9B10.2 Certain specified cataracts
        9B10.20 Traumatic cataract
        9B10.21 Diabetic cataract
        9B10.22 After-cataract
        9B10.23 Subcapsular glaucomatous flecks
        9B10.2Y Other specified cataracts
      9B10.Z Cataract, unspecified
    9B11 Certain specified disorders of lens
      9B11.0 Aphakia
      9B11.1 Dislocation of lens
      9B11.Y Other disorders of lens
    9B1Z Disorders of lens, unspecified
  9B3Y Other specified disorders of the eyeball anterior segment
  9B3Z Disorders of the eyeball anterior segment, unspecified
Disorders of the eyeball posterior segment
  Disorders of sclera
    9B50 Episcleritis
    9B51 Scleritis
    9B52 Scleral staphyloma
    9B5Y Other specified disorders of sclera
    9B5Z Disorders of sclera, unspecified
  Disorders of the choroid
    9B60 Choroidal degeneration
    9B61 Choroidal dystrophy
    9B62 Chorioretinal scars
    9B63 Choroidal haemorrhage or rupture
    9B64 Choroidal detachment
    9B65 Posterior uveitis
      9B65.0 Noninfectious posterior uveitis
      9B65.1 Infectious posterior uveitis
      9B65.Z Posterior uveitis, unspecified
    9B66 Intermediate uveitis
      9B66.0 Noninfectious intermediate uveitis
      9B66.1 Infectious intermediate uveitis
      9B66.Z Intermediate uveitis, unspecified
    9B6Y Other specified disorders of the choroid
    9B6Z Disorders of the choroid, unspecified
  Disorders of the retina
    9B70 Inherited retinal dystrophies
    9B71 Retinopathy
      9B71.0 Diabetic retinopathy
        9B71.00 Nonproliferative diabetic retinopathy
        9B71.01 Proliferative diabetic retinopathy
        9B71.0Z Diabetic retinopathy, unspecified whether nonproliferative or proliferative
      9B71.1 Hypertensive retinopathy
      9B71.2 Radiation retinopathy
      9B71.3 Retinopathy of prematurity
      9B71.4 Paraneoplastic retinopathy
        9B71.40 Melanoma associated retinopathy
        9B71.4Y Other specified paraneoplastic retinopathy
        9B71.4Z Paraneoplastic retinopathy, unspecified
      9B71.5 Autoimmune retinopathy
      9B71.Y Other specified retinopathy
      9B71.Z Retinopathy, unspecified
    9B72 Inflammatory diseases of the retina
      9B72.0 Viral retinitis
        9B72.00 Cytomegaloviral retinitis
        9B72.01 HIV retinitis
        9B72.0Y Other specified viral retinitis
        9B72.0Z Viral retinitis, unspecified
      9B72.Y Other specified inflammatory diseases of the retina
      9B72.Z Inflammatory diseases of the retina, unspecified
    9B73 Retinal detachments or breaks
      9B73.0 Retinal detachment with retinal break
      9B73.1 Retinoschisis
        9B73.10 Adult retinoschisis
        9B73.11 Juvenile retinoschisis
        9B73.1Y Other specified retinoschisis
        9B73.1Z Retinoschisis, unspecified
      9B73.2 Retinal cysts
      9B73.3 Serous retinal detachment
      9B73.4 Retinal breaks without detachment
      9B73.Y Other specified retinal detachments or breaks
      9B73.Z Retinal detachments or breaks, unspecified
    9B74 Retinal vascular occlusions
      9B74.0 Retinal artery occlusions
      9B74.1 Retinal venous occlusions
      9B74.2 Combined retinal arterial and vein occlusion
      9B74.Y Other specified retinal vascular occlusions
      9B74.Z Retinal vascular occlusions, unspecified
    9B75 Macular disorders
      9B75.0 Age-related macular degeneration
        9B75.00 Early age-related macular degeneration
        9B75.01 Intermediate age-related macular degeneration
        9B75.03 Atrophic late-stage age-related macular degeneration
        9B75.04 Neovascular late-stage age-related macular degeneration
        9B75.0Y Other specified age-related macular degeneration
        9B75.0Z Age-related macular degeneration, unspecified
      9B75.1 Non-traumatic macular hole
      9B75.2 Central serous chorioretinopathy
      9B75.3 Macular telangiectasia
      9B75.Y Other specified macular disorders
      9B75.Z Macular disorders, unspecified
    9B76 Degenerative high myopia
    9B77 Eales disease
    9B78 Certain specified retinal disorders
      9B78.0 Retinal vasculopathy and cerebral leukodystrophy
      9B78.1 Background retinopathy and retinal vascular changes
        9B78.10 Changes in retinal vascular appearance
        9B78.11 Exudative retinopathy
        9B78.12 Retinal vasculitis
        9B78.13 Retinal telangiectasis
        9B78.1Y Other specified background retinopathy and retinal vascular changes
        9B78.1Z Background retinopathy and retinal vascular changes, unspecified
      9B78.2 Other proliferative retinopathy
      9B78.3 Degeneration of macula or posterior pole
        9B78.30 Reticular pseudodrusen
        9B78.3Y Other specified degeneration of macula or posterior pole
        9B78.3Z Degeneration of macula or posterior pole, unspecified
      9B78.4 Peripheral retinal degeneration
      9B78.5 Retinal haemorrhage
      9B78.6 Separation of retinal layers
        9B78.60 Serous detachment of retinal pigment epithelium
        9B78.61 Haemorrhagic detachment of retinal pigment epithelium
        9B78.6Y Other specified separation of retinal layers
        9B78.6Z Separation of retinal layers, unspecified
      9B78.7 Retinal oedema
      9B78.8 Retinal ischaemia
      9B78.9 Retinal atrophy
    9B7Y Other specified disorders of the retina
    9B7Z Disorders of the retina, unspecified
  Disorders of the vitreous body
    9B80 Inherited vitreoretinal disorders
    9B81 Posterior vitreous detachment
    9B82 Vitreous prolapse
    9B83 Vitreous haemorrhage
    9B84 Vitreous opacities, membranes or strands
    9B8Y Other specified disorders of the vitreous body
    9B8Z Disorders of the vitreous body, unspecified
  9C0Y Other specified disorders of the eyeball posterior segment
  9C0Z Disorders of the eyeball posterior segment, unspecified
Disorders of the eyeball affecting both anterior and posterior segments
  9C20 Panuveitis
    9C20.0 Noninfectious panuveitis
    9C20.1 Infectious panuveitis
    9C20.2 Purulent endophthalmitis
    9C20.Y Other specified panuveitis
    9C20.Z Panuveitis, unspecified
  9C21 Endophthalmitis
    9C21.0 Sympathetic uveitis
    9C21.Y Other specified endophthalmitis
    9C21.Z Endophthalmitis, unspecified
  9C22 Eyeball deformity
    9C22.0 Atrophia bulbi
    9C22.1 Phthisis bulbi
    9C22.Y Other specified eyeball deformity
    9C22.Z Eyeball deformity, unspecified
  9C2Y Other specified disorders of the eyeball affecting both anterior and posterior segments
  9C2Z Disorders of the eyeball affecting both anterior and posterior segments, unspecified
Disorders of the visual pathways or centres
  9C40 Disorder of the optic nerve
    9C40.0 Infectious optic neuropathy
    9C40.1 Optic neuritis
      9C40.10 Retrobulbar neuritis
      9C40.1Y Other specified optic neuritis
      9C40.1Z Optic neuritis, unspecified
    9C40.2 Neuroretinitis
    9C40.3 Perineuritis of optic nerve
    9C40.4 Ischaemic optic neuropathy
      9C40.40 Anterior ischemic optic neuropathy
      9C40.41 Posterior ischemic optic neuropathy
      9C40.4Y Other specified ischaemic optic neuropathy
      9C40.4Z Ischaemic optic neuropathy, unspecified
    9C40.5 Compressive optic neuropathy
    9C40.6 Infiltrative optic neuropathy
    9C40.7 Traumatic optic neuropathy
    9C40.8 Hereditary optic neuropathy
    9C40.9 Glaucomatous optic neuropathy
    9C40.A Optic disc swelling
      9C40.A0 Papilloedema
      9C40.A1 Optic disc swelling associated with uveitis
      9C40.AY Other specified optic disc swelling
      9C40.AZ Optic disc swelling, unspecified
    9C40.B Optic atrophy
      9C40.B0 Congenital optic atrophy
      9C40.B1 Acquired optic atrophy
      9C40.BZ Optic atrophy, unspecified
    9C40.Y Other specified disorder of the optic nerve
    9C40.Z Disorder of the optic nerve, unspecified
  9C41 Disorder of optic chiasm
  9C42 Disorder of post chiasmal visual pathways
  9C43 Disorder of visual cortex
  9C44 Disorder of higher visual centres
  9C4Y Other specified disorders of the visual pathways or centres
  9C4Z Disorders of the visual pathways or centres, unspecified
Glaucoma or glaucoma suspect
  9C60 Glaucoma suspect
  9C61 Glaucoma
    9C61.0 Primary open-angle glaucoma
      9C61.00 Normal tension glaucoma
      9C61.01 Ocular hypertension
      9C61.02 High pressure primary open-angle glaucoma
      9C61.0Y Other specified primary open-angle glaucoma
      9C61.0Z Primary open-angle glaucoma, unspecified
    9C61.1 Primary angle closure or angle closure glaucoma
      9C61.10 Primary angle closure suspect or anatomical narrow angle
      9C61.11 Primary angle-closure
      9C61.12 Primary angle closure glaucoma
      9C61.13 Primary angle closure without pupillary block
      9C61.14 Acute angle closure with pupillary block
      9C61.15 Intermittent angle-closure
      9C61.16 Chronic angle-closure
      9C61.17 Condition after acute angle-closure glaucoma attack
      9C61.1Y Other specified primary angle closure or angle closure glaucoma
      9C61.1Z Primary angle closure or angle closure glaucoma, unspecified
    9C61.2 Secondary open-angle glaucoma
      9C61.20 Pseudoexfoliative open-angle glaucoma
      9C61.21 Pigmentary open-angle glaucoma
      9C61.22 Lens-induced secondary open-angle glaucoma
      9C61.23 Glaucoma associated with intraocular haemorrhage
      9C61.24 Glaucoma due to eye inflammation
      9C61.25 Glaucomato-cyclitic crisis
      9C61.26 Secondary open-angle glaucoma due to parasitic eye disease
      9C61.27 Glaucoma due to intraocular tumours
      9C61.28 Glaucoma associated with retinal detachment
      9C61.29 Glaucoma due to eye trauma
      9C61.2A Glaucoma due to drugs
      9C61.2B Glaucoma caused by increased episcleral venous pressure
      9C61.2C Secondary glaucoma due to extra-ocular mass
      9C61.2Y Other specified secondary open-angle glaucoma
      9C61.2Z Secondary open-angle glaucoma, unspecified
    9C61.3 Secondary angle closure glaucoma
      9C61.30 Secondary angle closure glaucoma with pupillary block
      9C61.31 Secondary angle closure glaucoma without pupillary block
      9C61.32 Neovascular secondary angle closure glaucoma
      9C61.33 Secondary angle closure glaucoma due to endothelial overgrowth
      9C61.34 Secondary angle closure glaucoma due to epithelial ingrowth
      9C61.35 Ciliary block glaucoma
      9C61.36 Secondary angle closure glaucoma due to other anterior displacement of the lens-iris diaphragm
      9C61.3Y Other specified secondary angle closure glaucoma
      9C61.3Z Secondary angle closure glaucoma, unspecified
    9C61.4 Developmental glaucoma
      9C61.40 Primary congenital glaucoma
      9C61.41 Primary infantile glaucoma
      9C61.42 Secondary childhood glaucoma
      9C61.4Y Other specified developmental glaucoma
      9C61.4Z Developmental glaucoma, unspecified
    9C61.Y Other specified glaucoma
    9C61.Z Glaucoma, unspecified
Strabismus or ocular motility disorders
  9C80 Non paralytic strabismus
    9C80.0 Esotropia
    9C80.1 Exotropia
    9C80.2 Vertical or torsional strabismus
    9C80.3 Intermittent strabismus
      9C80.30 Intermittent divergent exotropia
      9C80.31 Intermittent convergent esotropia
      9C80.3Y Other specified intermittent strabismus
      9C80.3Z Intermittent strabismus, unspecified
    9C80.4 Heterophoria
    9C80.5 Mechanical strabismus
    9C80.Y Other specified non paralytic strabismus
    9C80.Z Non paralytic strabismus, unspecified
  9C81 Ocular motor nerve palsies
    9C81.0 Third nerve palsy
      9C81.00 External bilateral paralysis of oculomotor nerve
      9C81.0Y Other specified third nerve palsy
      9C81.0Z Third nerve palsy, unspecified
    9C81.1 Fourth nerve palsy
    9C81.2 Sixth nerve palsy
    9C81.3 Total external ophthalmoplegia
    9C81.4 Cavernous sinus syndromes
    9C81.Y Palsy of other specified ocular motor nerve
    9C81.Z Palsy of unspecified ocular motor nerve
  9C82 Disorders of extraocular muscles
    9C82.0 Progressive external ophthalmoplegia
    9C82.1 Muscular dystrophy affecting extraocular muscle
    9C82.2 Congenital cranial dysinnervation syndrome
    9C82.3 Restrictive ophthalmopathy
    9C82.4 Oculomotor apraxia
    9C82.Y Other specified disorders of extraocular muscles
    9C82.Z Disorders of extraocular muscles, unspecified
  9C83 Disorders of binocular movement
    9C83.0 Palsy of conjugate gaze
      9C83.00 Horizontal gaze palsy
      9C83.01 Vertical gaze palsy
      9C83.02 Monocular elevator palsy
      9C83.0Y Other specified palsy of conjugate gaze
      9C83.0Z Palsy of conjugate gaze, unspecified
    9C83.1 Spasm of conjugate gaze
      9C83.10 Horizontal conjugate gaze deviation
      9C83.11 Upward gaze deviation
      9C83.12 Downward gaze deviation
      9C83.13 Oculogyric crisis
      9C83.1Y Other specified spasm of conjugate gaze
      9C83.1Z Spasm of conjugate gaze, unspecified
    9C83.2 Convergence insufficiency
    9C83.3 Convergence excess
    9C83.4 Spasm of the near reflex
    9C83.5 Internuclear ophthalmoplegia
    9C83.6 Anomalies of divergence or deviation of eye movement
      9C83.60 Divergence insufficiency
      9C83.61 Divergence paralysis
      9C83.62 Divergence excess
      9C83.63 Synergistic divergence
      9C83.64 Skew deviation
      9C83.65 Ocular tilt reaction
      9C83.66 Alternating skew deviation
      9C83.67 Dissociative vertical divergence
      9C83.6Y Other specified anomalies of divergence or deviation of eye movement
      9C83.6Z Anomalies of divergence or deviation of eye movement, unspecified
    9C83.Y Other specified disorders of binocular movement
    9C83.Z Disorders of binocular movement, unspecified
  9C84 Nystagmus
    9C84.0 Physiological nystagmus
    9C84.1 Congenital forms of nystagmus
    9C84.2 Vestibular nystagmus
      9C84.20 Downbeat nystagmus
      9C84.21 Upbeat nystagmus
      9C84.22 Torsional nystagmus
      9C84.23 Perverted nystagmus
      9C84.2Y Other specified vestibular nystagmus
      9C84.2Z Vestibular nystagmus, unspecified
    9C84.3 Seesaw nystagmus
    9C84.4 Gaze-evoked nystagmus
    9C84.5 Nystagmus occurring in visual system disorders
      9C84.50 Visual deprivation nystagmus
      9C84.51 Divergence nystagmus
      9C84.52 Convergence-retraction nystagmus
      9C84.5Y Other specified nystagmus occurring in visual system disorders
      9C84.5Z Nystagmus occurring in visual system disorders, unspecified
    9C84.6 Eyelid nystagmus
    9C84.Y Other specified nystagmus
    9C84.Z Nystagmus, unspecified
  9C85 Certain specified irregular eye movements
    9C85.0 Anomalies of saccadic eye movements
      9C85.00 Disorders of the saccadic pulse
      9C85.01 Disorders of the saccadic step
      9C85.02 Inappropriate saccades
      9C85.0Y Other specified anomalies of saccadic eye movements
      9C85.0Z Anomalies of saccadic eye movements, unspecified
    9C85.1 Anomalies of smooth pursuit movements
    9C85.2 Nonorganic eye movement disorders
    9C85.Y Other specified irregular eye movements
    9C85.Z Irregular eye movements, unspecified
  9C8Y Other specified strabismus or ocular motility disorders
  9C8Z Strabismus or ocular motility disorders, unspecified
Disorders of refraction or accommodation
  9D00 Disorders of refraction
    9D00.0 Myopia
    9D00.1 Hypermetropia
    9D00.2 Astigmatism
    9D00.3 Presbyopia
    9D00.4 Anisometropia
    9D00.5 Aniseikonia
    9D00.6 Transient refractive change
    9D00.Y Other specified disorders of refraction
    9D00.Z Disorders of refraction, unspecified
  9D01 Disorders of accommodation
    9D01.0 Internal ophthalmoplegia
    9D01.1 Paresis of accommodation
    9D01.2 Spasm of accommodation
    9D01.Y Other specified disorders of accommodation
    9D01.Z Disorders of accommodation, unspecified
  9D0Y Other specified disorders of refraction or accommodation
  9D0Z Disorders of refraction or accommodation, unspecified
Postprocedural disorders of eye or ocular adnexa
  9D20 Bullous aphakic keratopathy following cataract surgery
  9D21 Cataract lens fragments in eye following cataract surgery
  9D22 Chorioretinal scars after surgery for detachment
  9D23 Conjunctival blebitis after glaucoma surgery
  9D24 Complications with glaucoma drainage devices
  9D25 Glaucoma due to ocular surgery or laser
Impairment of visual functions
  9D41 Impairment of visual field
  9D42 Patterns of visual field impairment
    9D42.2 Peripheral field deficit
      9D42.20 Enlarged blind spot
      9D42.21 Arcuate scotoma
      9D42.22 Nasal step
      9D42.23 Ring scotoma
      9D42.24 Isolated peripheral scotoma
      9D42.2Y Other specified peripheral field deficit
      9D42.2Z Peripheral field deficit, unspecified
    9D42.3 Hemianopic or quadrantic loss
    9D42.4 Central scotoma
    9D42.5 Para-central scotoma
    9D42.6 Homonymous hemianopia or quadrant anopia
      9D42.60 Right hemi-field homonymous hemianopia or quadrant anopia
      9D42.61 Left hemi-field homonymous hemianopia or quadrant anopia
      9D42.6Y Other specified homonymous hemianopia or quadrant anopia
      9D42.6Z Homonymous hemianopia or quadrant anopia, unspecified
    9D42.7 Heteronymous hemianopia or quadrant anopia
      9D42.70 Bi-nasal defects heteronymous hemianopia or quadrant anopia
      9D42.71 Bi-temporal defects heteronymous hemianopia or quadrant anopia
      9D42.7Y Other specified heteronymous hemianopia or quadrant anopia
      9D42.7Z Heteronymous hemianopia or quadrant anopia, unspecified
    9D42.Y Other specified patterns of visual field impairment
    9D42.Z Patterns of visual field impairment, unspecified
  9D43 Impairment of contrast vision
  9D44 Impairment of colour vision
  9D45 Impairment of light sensitivity
  9D46 Impairment of binocular functions
  Subjective visual experiences
    9D50 Visual discomfort
    9D51 Transient visual loss
    9D52 Hemifield losses
    9D53 Entoptic phenomena
    9D54 Visual illusions
    9D55 Nonorganic visual loss
    9D56 Visual release hallucinations
    9D5Y Other specified subjective visual experiences
    9D5Z Subjective visual experiences, unspecified
  9D7Y Other specified impairment of visual functions
  9D7Z Impairment of visual functions, unspecified
Vision impairment
  9D90 Vision impairment including blindness
    9D90.1 Mild vision impairment
    9D90.2 Moderate vision impairment
    9D90.3 Severe vision impairment
    9D90.6 Blindness
    9D90.7 Near vision impairment
  9D92 Specific vision dysfunctions
  9D93 Complex vision-related dysfunctions
  9D94 Impairment of presenting visual acuity
  9D95 Impairment of best corrected visual acuity
  9D96 Impairment of uncorrected visual acuity
  9D9Y Other specified vision impairment
  9D9Z Vision impairment, unspecified
9E1Y Other specified diseases of the visual system
9E1Z Diseases of the visual system, unspecified

10 Diseases of the ear or mastoid process:
Diseases of external ear
  Infectious diseases of external ear
    AA00 Abscess of external ear
    AA01 Cellulitis of external ear
    AA02 Malignant otitis externa
    AA03 Otomycosis
    AA04 Perichondritis of external ear
    AA0Y Other specified infectious diseases of external ear
    AA0Z Infectious diseases of external ear, unspecified
  Otitis externa
    Noninfectious inflammation of external ear
      AA10 Seborrhoeic otitis externa
      AA11 Acute noninfectious otitis externa
      AA12 Chondrodermatitis nodularis
      AA13 Chronic otitis externa
      AA1Y Other specified noninfectious inflammation of external ear
      AA1Z Noninfectious inflammation of external ear, unspecified
    AA3Y Other specified otitis externa
    AA3Z Otitis externa, unspecified
  Noninflammatory disorders of the external ear
    AA40 Acquired deformity of external auditory canal
      AA40.0 Exostosis of external auditory canal
      AA40.1 Acquired stenosis of external auditory canal
      AA40.2 Cholesteatoma of external auditory canal
      AA40.Y Other specified acquired deformity of external auditory canal
      AA40.Z Acquired deformity of external auditory canal, unspecified
    AA41 Acquired deformity of pinna
      AA41.0 Cauliflower ear
      AA41.Y Other specified acquired deformity of pinna
      AA41.Z Acquired deformity of pinna, unspecified
    AA42 Impacted cerumen
    AA4Y Other specified noninflammatory disorders of the external ear
    AA4Z Noninflammatory disorders of the external ear, unspecified
  AA6Z Diseases of external ear, unspecified
Diseases of middle ear or mastoid
  Otitis media
    Nonsuppurative otitis media
      AA80 Acute serous or mucoid otitis media
      AA81 Acute nonserous nonsuppurative otitis media
      AA82 Chronic serous or mucoid otitis media
      AA83 Noninfected otitis media with effusion
      AA8Z Nonsuppurative otitis media, unspecified
    Suppurative otitis media
      AA90 Acute suppurative otitis media
      AA91 Chronic suppurative otitis media
        AA91.0 Chronic tubotympanic suppurative otitis media
        AA91.1 Chronic atticoantral suppurative otitis media
        AA91.2 Other chronic suppurative otitis media
        AA91.Z Chronic suppurative otitis media, unspecified
      AA9Z Suppurative otitis media, unspecified whether acute or chronic
    AB00 Acute otitis media
    AB01 Chronic otitis media
    AB0Y Other specified otitis media
    AB0Z Otitis media, unspecified
  AB10 Disorders of Eustachian tube
    AB10.0 Diverticulum of Eustachian tube
    AB10.1 Patulous Eustachian tube
    AB10.2 Eustachian salpingitis
    AB10.3 Obstruction of Eustachian tube
    AB10.Y Other specified disorders of Eustachian tube
    AB10.Z Disorders of Eustachian tube, unspecified
  AB11 Mastoiditis or related conditions
    AB11.0 Acute mastoiditis
    AB11.1 Chronic mastoiditis
    AB11.2 Petrositis
    AB11.3 Mastoiditis, unspecified as acute or chronic
    AB11.Y Other specified mastoiditis related conditions
  AB12 Cholesteatoma of middle ear
  AB13 Perforation of tympanic membrane
    AB13.0 Central perforation of tympanic membrane
    AB13.1 Attic perforation of tympanic membrane
    AB13.2 Other marginal perforations of tympanic membrane
    AB13.Y Other specified perforation of tympanic membrane
    AB13.Z Perforation of tympanic membrane, unspecified
  AB14 Acute myringitis
  AB15 Chronic myringitis
  AB16 Tympanosclerosis
  AB17 Adhesive middle ear disease
  AB18 Discontinuity or dislocation of ear ossicles
  AB19 Acquired abnormalities of ear ossicles not related to discontinuity or dislocation
  AB1A Polyp of middle ear
    AB1A.0 Aural polyp
    AB1A.Y Other specified polyp of middle ear
    AB1A.Z Polyp of middle ear, unspecified
  AB1B Middle ear cicatrix
  AB1Y Other specified diseases of middle ear or mastoid
  AB1Z Diseases of middle ear or mastoid, unspecified
Diseases of inner ear
  AB30 Acute vestibular syndrome
    AB30.0 Vestibular neuritis
    AB30.1 Labyrinthitis
    AB30.Y Other specified acute vestibular syndrome
    AB30.Z Acute vestibular syndrome, unspecified
  AB31 Episodic vestibular syndrome
    AB31.0 Meniere disease
    AB31.1 Vestibular migraine
    AB31.2 Benign positional paroxysmal vertigo
    AB31.3 Superior canal dehiscence syndrome
    AB31.4 Disembarkment syndrome
    AB31.5 Autoimmune inner ear disease
    AB31.6 Vestibular paroxysmia
    AB31.7 Vertiginous syndromes
    AB31.Y Other specified episodic vestibular syndrome
    AB31.Z Episodic vestibular syndrome, unspecified
  AB32 Chronic vestibular syndrome
    AB32.0 Persistent Postural-Perceptual Dizziness
    AB32.1 Chronic unilateral idiopathic vestibulopathy
    AB32.2 Persistent unilateral vestibulopathy after vestibular neuronitis
    AB32.3 Unilateral vestibulopathy due to schwannoma
    AB32.4 Unilateral vestibulopathy after medical intervention
    AB32.5 Chronic bilateral vestibulopathy
    AB32.Y Other specified chronic vestibular syndrome
    AB32.Z Chronic vestibular syndrome, unspecified
  AB33 Otosclerosis
  AB34 Disorders of vestibular function
    AB34.0 Idiopathic bilateral vestibulopathy
    AB34.1 Other peripheral vertigo
    AB34.Y Other specified disorders of vestibular function
    AB34.Z Disorders of vestibular function, unspecified
  AB35 Labyrinthine fistula
  AB36 Labyrinthine dysfunction
  AB37 Noise effects on inner ear
  AB3Y Other specified diseases of inner ear
  AB3Z Diseases of inner ear, unspecified
Disorders with hearing impairment
  AB50 Congenital hearing impairment
    AB50.0 Congenital conductive hearing loss
    AB50.1 Congenital sensorineural hearing loss
    AB50.2 Congenital mixed conductive and sensorineural hearing loss
    AB50.Y Other specified congenital hearing impairment
    AB50.Z Congenital hearing impairment, unspecified
  AB51 Acquired hearing impairment
    AB51.0 Acquired conductive hearing loss
    AB51.1 Acquired sensorineural hearing loss
    AB51.2 Acquired mixed conductive and sensorineural hearing loss
    AB51.Y Other specified acquired hearing impairment
    AB51.Z Acquired hearing impairment, unspecified
  AB52 Deafness not otherwise specified
  AB53 Ototoxic hearing loss
  AB54 Presbycusis
  AB55 Sudden idiopathic hearing loss
  AB56 Hereditary hearing loss
  AB57 Auditory synaptopathy or neuropathy
  AB5Y Other specified disorders with hearing impairment
  AB5Z Disorders with hearing impairment, unspecified
Disorders of ear, not elsewhere classified
  AB70 Otalgia or effusion of ear
    AB70.0 Otorrhoea
    AB70.1 Otorrhagia
    AB70.2 Otalgia
  AB71 Degenerative or vascular disorders of ear
  AB72 Disorders of acoustic nerve
    AB72.0 Acoustic neuritis
    AB72.Y Other specified disorders of acoustic nerve
    AB72.Z Disorders of acoustic nerve, unspecified
  AB73 Atrophy ear
  AB7Y Other specified disorders of ear, not elsewhere classified
Postprocedural disorders of ear or mastoid process
  AB90 Recurrent cholesteatoma of postmastoidectomy cavity
  AB91 Mucosal cyst of postmastoidectomy cavity
  AB92 Granulation of postmastoidectomy cavity
  AB93 Chronic inflammation of postmastoidectomy cavity
AC0Y Other specified diseases of the ear or mastoid process
AC0Z Diseases of the ear or mastoid process, unspecified

11 Diseases of the circulatory system:
Hypertensive diseases
  BA00 Essential hypertension
    BA00.0 Combined diastolic and systolic hypertension
    BA00.1 Isolated diastolic hypertension
    BA00.2 Isolated systolic hypertension
    BA00.Y Other specified essential hypertension
    BA00.Z Essential hypertension, unspecified
  BA01 Hypertensive heart disease
  BA02 Hypertensive renal disease
  BA03 Hypertensive crisis
  BA04 Secondary hypertension
    BA04.0 Combined diastolic and systolic secondary hypertension
    BA04.1 Isolated diastolic secondary hypertension
    BA04.2 Isolated systolic secondary hypertension
    BA04.Y Other specified secondary hypertension
    BA04.Z Secondary hypertension, unspecified
Hypotension
  BA20 Idiopathic hypotension
  BA21 Orthostatic hypotension
  BA2Y Other specified hypotension
  BA2Z Hypotension, unspecified
Ischaemic heart diseases
  Acute ischaemic heart disease
    BA40 Angina pectoris
      BA40.0 Unstable angina
      BA40.1 Stable angina
      BA40.Y Other specified angina pectoris
      BA40.Z Angina pectoris, unspecified
    BA41 Acute myocardial infarction
      BA41.0 Acute ST elevation myocardial infarction
      BA41.1 Acute non-ST elevation myocardial infarction
      BA41.Z Acute myocardial infarction, unspecified
    BA42 Subsequent myocardial infarction
      BA42.0 Subsequent myocardial infarction, ST elevation myocardial infarction
      BA42.1 Subsequent myocardial infarction, non-ST elevation myocardial infarction
      BA42.Z Subsequent myocardial infarction, unspecified
    BA43 Coronary thrombosis not resulting in myocardial infarction
    BA4Z Acute ischaemic heart disease, unspecified
  Chronic ischaemic heart disease
    BA50 Old myocardial infarction
    BA51 Ischaemic cardiomyopathy
      BA51.0 Dilated cardiomyopathy due to congenital anomaly of coronary artery
      BA51.Y Other specified ischaemic cardiomyopathy
      BA51.Z Ischaemic cardiomyopathy, unspecified
    BA52 Coronary atherosclerosis
      BA52.0 Coronary atherosclerosis of native coronary artery
      BA52.1 Coronary atherosclerosis of autologous bypass graft
        BA52.10 Coronary atherosclerosis of arterial autologous bypass graft
        BA52.11 Coronary atherosclerosis of venous autologous bypass graft
        BA52.1Z Coronary atherosclerosis of unspecified autologous bypass graft
      BA52.2 Coronary atherosclerosis of non-autologous bypass graft
      BA52.Z Coronary atherosclerosis, unspecified site
    BA5Y Other specified chronic ischaemic heart disease
    BA5Z Chronic ischaemic heart disease, unspecified
  BA60 Certain current complications following acute myocardial infarction
    BA60.0 Dressler syndrome
    BA60.1 Other pericarditis as current complication following acute myocardial infarction
    BA60.2 Ventricular aneurysm as current complication following acute myocardial infarction
    BA60.3 Ventricular septal defect as current complication following acute myocardial infarction
    BA60.4 Cardiac rupture as current complication following acute myocardial infarction
    BA60.5 Pulmonary embolism as current complication following acute myocardial infarction
    BA60.6 Rupture of papillary muscle or chordae tendineae as current complication following acute myocardial infarction
    BA60.7 Mural thrombus as current complication following acute myocardial infarction
    BA60.8 Arrhythmia as current complication following acute myocardial infarction
    BA60.9 Cardiogenic shock, unrelated to mechanical complications, as current complication following acute myocardial infarction
    BA60.Y Other specified current complications following acute myocardial infarction
    BA60.Z Certain current complications following acute myocardial infarction, unspecified
  BA6Z Ischaemic heart diseases, unspecified
Diseases of coronary artery
  BA81 Coronary artery aneurysm
    BA81.0 Coronary artery aneurysm with perforation
    BA81.1 Coronary artery aneurysm with rupture
    BA81.2 Coronary artery aneurysm without mention of perforation or rupture
  BA82 Coronary artery dissection
  BA83 Coronary artery fistula, acquired
  BA84 Chronic total occlusion of coronary artery
  BA85 Coronary vasospastic disease
    BA85.0 Silent coronary vasospastic disease
    BA85.Y Other specified coronary vasospastic disease
    BA85.Z Coronary vasospastic disease, unspecified
  BA86 Coronary microvascular disease
  BA8Y Other specified diseases of coronary artery
  BA8Z Diseases of coronary artery, unspecified
Pulmonary heart disease or diseases of pulmonary circulation
  BB00 Pulmonary thromboembolism
    BB00.0 Acute pulmonary thromboembolism
    BB00.1 Chronic pulmonary thromboembolism
    BB00.Z Pulmonary thromboembolism, unspecified
  BB01 Pulmonary hypertension
    BB01.0 Pulmonary arterial hypertension
    BB01.1 Pulmonary hypertension due to left heart disease
    BB01.2 Pulmonary hypertension due to lung disease or hypoxia
    BB01.3 Chronic thromboembolic pulmonary hypertension
    BB01.4 Pulmonary hypertension with multifactorial mechanism
    BB01.5 Cor pulmonale
    BB01.Z Pulmonary hypertension, unspecified
  BB02 Certain specified diseases of pulmonary vessels
    BB02.0 Arteriovenous fistula of pulmonary vessels
    BB02.1 Aneurysm of pulmonary artery
      BB02.10 Aneurysm of pulmonary artery with perforation
      BB02.11 Aneurysm of pulmonary artery with rupture
      BB02.12 Aneurysm of pulmonary artery without mention of perforation or rupture
      BB02.1Y Other specified aneurysm of pulmonary artery
      BB02.1Z Aneurysm of pulmonary artery, unspecified
    BB02.2 Rupture of pulmonary vessels
    BB02.3 Acquired pulmonary arterial tree abnormality
  BB03 Acquired pulmonary venous abnormality
    BB03.0 Acquired pulmonary venous obstruction
    BB03.Y Other specified acquired pulmonary venous abnormality
    BB03.Z Acquired pulmonary venous abnormality, unspecified
  BB0Y Other specified pulmonary heart disease or diseases of pulmonary circulation
  BB0Z Pulmonary heart disease or diseases of pulmonary circulation, unspecified
Pericarditis
  BB20 Acute pericarditis
    BB20.0 Infectious pericarditis
    BB20.1 Neoplastic pericarditis
    BB20.2 Myopericarditis
    BB20.Y Other specified acute pericarditis
    BB20.Z Acute pericarditis, unspecified
  BB21 Chronic rheumatic pericarditis
  BB22 Constrictive pericarditis
  BB23 Cardiac tamponade
  BB24 Haemopericardium
  BB25 Pericardial effusion
  BB2Y Other specified pericarditis
  BB2Z Pericarditis, unspecified
Acute or subacute endocarditis
  BB40 Acute or subacute infectious endocarditis
  BB41 Myoendocarditis
  BB42 Periendocarditis
  BB4Y Other specified acute or subacute endocarditis
  BB4Z Acute or subacute endocarditis, unspecified
Heart valve diseases
  Mitral valve disease
    BB60 Mitral valve stenosis
      BB60.0 Rheumatic mitral valve stenosis
      BB60.1 Nonrheumatic mitral valve stenosis
      BB60.Z Mitral valve stenosis, unspecified
    BB61 Mitral valve insufficiency
      BB61.0 Rheumatic mitral valve insufficiency
      BB61.Y Other specified mitral valve insufficiency
      BB61.Z Mitral valve insufficiency, unspecified
    BB62 Mitral valve prolapse
      BB62.0 Rheumatic mitral valve prolapse
      BB62.1 Degenerative mitral valve prolapse
      BB62.Y Other specified nonrheumatic mitral valve prolapse
      BB62.Z Mitral valve prolapse, unspecified
    BB63 Mitral valve stenosis with insufficiency
      BB63.0 Rheumatic mitral stenosis with insufficiency
      BB63.1 Nonrheumatic mitral stenosis with insufficiency
      BB63.Z Mitral valve stenosis with insufficiency, unspecified
    BB64 Mitral valvar abscess
    BB65 Mitral valve rupture
    BB6Y Other specified mitral valve disease
    BB6Z Mitral valve disease, unspecified
  Aortic valve disease
    BB70 Aortic valve stenosis
      BB70.0 Rheumatic aortic valve stenosis
      BB70.1 Nonrheumatic aortic valve stenosis
      BB70.Y Other specified aortic valve stenosis
      BB70.Z Aortic valve stenosis, unspecified
    BB71 Aortic valve insufficiency
      BB71.0 Rheumatic aortic valve insufficiency
      BB71.Y Other specified nonrheumatic aortic valve insufficiency
      BB71.Z Aortic valve insufficiency, unspecified
    BB72 Aortic valve stenosis with insufficiency
      BB72.0 Rheumatic aortic stenosis with insufficiency
      BB72.1 Nonrheumatic aortic valve stenosis with insufficiency
      BB72.Z Aortic valve stenosis with insufficiency, unspecified
    BB73 Aortic valvar abscess
    BB74 Aortic valvar prolapse
    BB7Y Other specified aortic valve disease
    BB7Z Aortic valve disease, unspecified
  Tricuspid valve disease
    BB80 Tricuspid valve stenosis
      BB80.0 Rheumatic tricuspid valve stenosis
      BB80.Y Other specified nonrheumatic tricuspid valve stenosis
      BB80.Z Tricuspid valve stenosis, unspecified
    BB81 Tricuspid valve insufficiency
      BB81.0 Rheumatic tricuspid valve insufficiency
      BB81.Y Other specified nonrheumatic tricuspid valve insufficiency
      BB81.Z Tricuspid valve insufficiency, unspecified
    BB82 Tricuspid valve stenosis with insufficiency
      BB82.0 Rheumatic tricuspid valve stenosis with insufficiency
      BB82.Y Other specified nonrheumatic tricuspid valve stenosis with insufficiency
      BB82.Z Tricuspid valve stenosis with insufficiency, unspecified
    BB83 Tricuspid valvular abscess
    BB84 Tricuspid valve rupture
    BB8Y Other specified tricuspid valve disease
    BB8Z Tricuspid valve disease, unspecified
  Pulmonary valve disease
    BB90 Pulmonary valve stenosis
      BB90.0 Rheumatic pulmonary valve stenosis
      BB90.Y Other specified nonrheumatic pulmonary valve stenosis
      BB90.Z Pulmonary valve stenosis, unspecified
    BB91 Pulmonary valve insufficiency
      BB91.0 Rheumatic pulmonary valve insufficiency
      BB91.Y Other specified nonrheumatic pulmonary valve insufficiency
      BB91.Z Pulmonary valve insufficiency, unspecified
    BB92 Pulmonary valve stenosis with insufficiency
      BB92.0 Rheumatic pulmonary valve stenosis with insufficiency
      BB92.1 Nonrheumatic pulmonary valve stenosis with insufficiency
      BB92.Z Pulmonary valve stenosis with insufficiency, unspecified
    BB93 Pulmonary valvar abscess
    BB9Y Other specified pulmonary valve disease
    BB9Z Pulmonary valve disease, unspecified
  BC00 Multiple valve disease
  BC01 Prosthetic valve disease
  BC02 Acquired abnormality of congenitally malformed valve
    BC02.0 Acquired common atrioventricular valvar abnormality in biventricular connections
    BC02.1 Acquired truncal valvar abnormality
    BC02.2 Acquired common atrioventricular valvar abnormality in double inlet ventricle
    BC02.3 Acquired abnormality of neoaortic valve of pulmonary origin
      BC02.30 Stenosis of the neoaortic valve of pulmonary origin
      BC02.31 Insufficiency of the neoaortic valve of pulmonary origin
      BC02.3Y Other specified acquired abnormality of neoaortic valve of pulmonary origin
      BC02.3Z Acquired abnormality of neoaortic valve of pulmonary origin, unspecified
    BC02.4 Acquired abnormality of the neoaortic valve of truncal origin
      BC02.40 Acquired stenosis of the neoaortic valve of truncal origin
      BC02.41 Acquired regurgitation of the neoaortic valve of truncal origin
      BC02.4Y Other specified acquired abnormality of the neoaortic valve of truncal origin
      BC02.4Z Acquired abnormality of the neoaortic valve of truncal origin, unspecified
    BC02.Y Other specified acquired abnormality of congenitally malformed valve
    BC02.Z Acquired abnormality of congenitally malformed valve, unspecified
  BC0Z Heart valve diseases, unspecified
BC20 Chronic rheumatic heart diseases, not elsewhere classified
  BC20.0 Rheumatic diseases of endocardium, valve unspecified
  BC20.Y Other specified chronic rheumatic heart disease
  BC20.Z Chronic rheumatic heart disease, unspecified
Diseases of the myocardium or cardiac chambers
  BC40 Acquired atrial abnormality
    BC40.0 Acquired interatrial communication
    BC40.Y Other specified acquired atrial abnormality
    BC40.Z Acquired atrial abnormality, unspecified
  BC41 Acquired ventricular abnormality
    BC41.0 Acquired interventricular communication
    BC41.Y Other specified acquired ventricular abnormality
    BC41.Z Acquired ventricular abnormality, unspecified
  BC42 Myocarditis
    BC42.0 Giant cell myocarditis
    BC42.1 Infectious myocarditis
    BC42.2 Hypersensitivity myocarditis
    BC42.3 Rheumatic myocarditis
    BC42.Y Other specific myocarditis
    BC42.Z Myocarditis, unspecified
  BC43 Cardiomyopathy
    BC43.0 Dilated cardiomyopathy
      BC43.00 Familial-genetic dilated cardiomyopathy
      BC43.01 Nonfamilial dilated cardiomyopathy
      BC43.0Z Dilated cardiomyopathy, unspecified
    BC43.1 Hypertrophic cardiomyopathy
      BC43.10 Familial-genetic hypertrophic cardiomyopathy
      BC43.11 Non-obstructive hypertrophic cardiomyopathy
      BC43.12 Obstructive hypertrophic cardiomyopathy
      BC43.1Y Other specified hypertrophic cardiomyopathy
      BC43.1Z Hypertrophic cardiomyopathy, unspecified
    BC43.2 Restrictive cardiomyopathy
      BC43.20 Nonfamilial restrictive cardiomyopathy
      BC43.2Y Other specified restrictive cardiomyopathy
      BC43.2Z Restrictive cardiomyopathy, unspecified
    BC43.3 Endocardial fibroelastosis
    BC43.4 Cardiomyopathy due to drugs or other external agents
    BC43.5 Stress-induced cardiomyopathy
    BC43.6 Arrhythmogenic ventricular cardiomyopathy
    BC43.7 Diabetic cardiomyopathy
    BC43.Y Other specified cardiomyopathy
    BC43.Z Cardiomyopathy, unspecified
  BC44 Noncompaction cardiomyopathy
  BC45 Cardiomegaly
  BC46 Intracardiac thrombosis
  BC4Y Other specified diseases of the myocardium or cardiac chambers
  BC4Z Diseases of the myocardium or cardiac chambers, unspecified
Cardiac arrhythmia
  BC60 Atrial premature depolarization
  BC61 Junctional premature depolarization
  BC62 Accessory pathway
  BC63 Conduction disorders
    BC63.0 Atrioventricular block, first degree
    BC63.1 Atrioventricular block, second degree
      BC63.10 High-grade second degree atrioventricular block
      BC63.1Y Other specified atrioventricular block, second degree
      BC63.1Z Atrioventricular block, second degree, unspecified
    BC63.2 Complete atrioventricular block
      BC63.20 Congenital complete atrioventricular block
      BC63.21 Acquired complete atrioventricular block
      BC63.2Z Complete atrioventricular block, unspecified
    BC63.3 Right bundle branch block
    BC63.4 Left bundle branch block
      BC63.40 Left anterior fascicular block
      BC63.41 Left posterior fascicular block
      BC63.4Z Left bundle branch block, fascicle unspecified
    BC63.5 Nonspecific intraventricular conduction delay
    BC63.Y Other specified conduction disorders
    BC63.Z Conduction disorders, unspecified
  BC64 Sudden arrhythmic death syndrome
  BC65 Cardiac arrhythmia associated with genetic disorder
    BC65.0 Long QT syndrome
    BC65.1 Brugada syndrome
    BC65.2 Short QT syndrome
    BC65.3 Early repolarisation syndrome
    BC65.4 Idiopathic ventricular fibrillation
    BC65.5 Catecholaminergic polymorphic ventricular tachycardia
    BC65.Y Other specified cardiac arrhythmia associated with genetic disorder
    BC65.Z Cardiac arrhythmia associated with genetic disorder, unspecified
  Ventricular rhythm disturbance
    BC70 Ventricular premature depolarization
    BC71 Ventricular tachyarrhythmia
      BC71.0 Ventricular tachycardia
        BC71.00 Right outflow tract ventricular tachycardia
        BC71.01 Polymorphic ventricular tachycardia
        BC71.02 Sustained ventricular tachycardia
        BC71.03 Non-sustained ventricular tachycardia
        BC71.0Y Other specified ventricular tachycardia
        BC71.0Z Ventricular tachycardia, unspecified
      BC71.1 Ventricular fibrillation
      BC71.2 Re-entry ventricular arrhythmia
      BC71.Y Other specified ventricular tachyarrhythmia
      BC71.Z Ventricular tachyarrhythmia, unspecified
    BC7Y Other specified ventricular rhythm disturbance
    BC7Z Ventricular rhythm disturbance, unspecified
  Supraventricular rhythm disturbance
    BC80 Supraventricular bradyarrhythmia
      BC80.0 Sinus pause
      BC80.1 Sinus bradycardia
      BC80.2 Sinus node dysfunction
        BC80.20 Sick sinus syndrome
        BC80.21 Sinoatrial block
        BC80.2Y Other specified sinus node dysfunction
        BC80.2Z Sinus node dysfunction, unspecified
      BC80.Y Other specified supraventricular bradyarrhythmia
      BC80.Z Supraventricular bradyarrhythmia, unspecified
    BC81 Supraventricular tachyarrhythmia
      BC81.0 Ectopic atrial tachycardia
      BC81.1 Junctional ectopic tachycardia
      BC81.2 Macro reentrant atrial tachycardia
        BC81.20 Cavotricuspid isthmus dependent macroreentry tachycardia
        BC81.21 Non-scar, non-isthmus dependent macro reentrant atrial tachycardia
        BC81.22 Scar mediated macro reentrant atrial tachycardia
        BC81.2Y Other specified macro reentrant atrial tachycardia
        BC81.2Z Macro reentrant atrial tachycardia, unspecified
      BC81.3 Atrial fibrillation
        BC81.30 Paroxysmal atrial fibrillation
        BC81.31 Persistent atrial fibrillation
        BC81.32 Permanent atrial fibrillation
        BC81.33 Preexcited atrial fibrillation
        BC81.3Y Other specified atrial fibrillation
        BC81.3Z Atrial fibrillation, unspecified
      BC81.4 Wolff-Parkinson-White syndrome
      BC81.5 Sinus node reentrant tachycardia
      BC81.6 Inappropriate sinus tachycardia
      BC81.7 Atrioventricular reciprocating tachycardia
        BC81.70 Atrioventricular reciprocating tachycardia, orthodromic
        BC81.71 Atrioventricular reciprocating tachycardia, antidromic
        BC81.7Y Other specified atrioventricular reciprocating tachycardia
        BC81.7Z Atrioventricular reciprocating tachycardia, unspecified
      BC81.8 Atrioventricular nodal reentry tachycardia
      BC81.Y Other specified supraventricular tachyarrhythmia
      BC81.Z Supraventricular tachyarrhythmia, unspecified
    BC8Y Other specified supraventricular rhythm disturbance
    BC8Z Supraventricular rhythm disturbance, unspecified
  BC90 Rhythm disturbance at level of atrioventricular junction
  BC91 Pacemaker or implantable cardioverter defibrillator battery at end of battery life
  BC9Y Other specified cardiac arrhythmia
  BC9Z Cardiac arrhythmia, unspecified
Heart failure
  BD10 Congestive heart failure
  BD11 Left ventricular failure
    BD11.0 Left ventricular failure with preserved ejection fraction
    BD11.1 Left ventricular failure with mid range ejection fraction
    BD11.2 Left ventricular failure with reduced ejection fraction
    BD11.Z Left ventricular failure, unspecified
  BD12 High output syndromes
  BD13 Right ventricular failure
  BD14 Biventricular failure
  BD1Y Other specified heart failure
  BD1Z Heart failure, unspecified
Diseases of arteries or arterioles
  BD30 Acute arterial occlusion
    BD30.0 Acute upper limb arterial occlusion
      BD30.00 Acute thromboembolic upper limb arterial occlusion
      BD30.01 Acute thrombotic upper limb arterial occlusion
      BD30.0Y Other specified acute upper limb arterial occlusion
      BD30.0Z Acute upper limb arterial occlusion, unspecified
    BD30.1 Acute aortoiliac occlusion
      BD30.10 Acute thromboembolic aortoiliac occlusion
      BD30.11 Acute thrombotic aortoiliac occlusion
      BD30.1Y Other specified acute aortoiliac occlusion
      BD30.1Z Acute aortoiliac occlusion, unspecified
    BD30.2 Acute lower limb arterial occlusion
      BD30.20 Acute thromboembolic lower limb arterial occlusion
      BD30.21 Acute thrombotic lower limb arterial occlusion
      BD30.2Y Other specified acute lower limb arterial occlusion
      BD30.2Z Acute lower limb arterial occlusion, unspecified
    BD30.Y Other specified acute arterial occlusion
    BD30.Z Acute arterial occlusion, unspecified
  Chronic arterial occlusive disease
    BD40 Atherosclerotic chronic arterial occlusive disease
      BD40.0 Lower limb atherosclerosis
      BD40.1 Atherosclerosis of aorta
      BD40.2 Atherosclerosis of renal artery
      BD40.3 Aortic bifurcation syndrome
      BD40.Y Other specified atherosclerotic chronic arterial occlusive disease
      BD40.Z Atherosclerotic chronic arterial occlusive disease, unspecified
    BD41 Non-atherosclerotic chronic arterial occlusive disease
      BD41.0 Arterial fibromuscular dysplasia
      BD41.Y Other specified non-atherosclerotic chronic arterial occlusive disease
      BD41.Z Non-atherosclerotic chronic arterial occlusive disease, unspecified
    BD42 Raynaud phenomenon
      BD42.0 Primary Raynaud disease
      BD42.1 Secondary Raynaud phenomenon
      BD42.Z Raynaud phenomenon, unspecified
    BD4Y Other specified chronic arterial occlusive disease
    BD4Z Chronic arterial occlusive disease, unspecified
  BD50 Aortic aneurysm or dissection
    BD50.0 Thoracic aortic dissection, ascending aorta dissection and propagation beyond arch
      BD50.00 Thoracic aortic dissection, ascending aorta dissection and propagation beyond arch with perforation
      BD50.01 Thoracic aortic dissection, ascending aorta dissection and propagation beyond arch with rupture
      BD50.0Z Thoracic aortic dissection, ascending aorta dissection and propagation beyond arch, without mention of perforation or rupture
    BD50.1 Ascending aorta dissection not beyond arch
      BD50.10 Ascending aorta dissection not beyond arch with perforation
      BD50.11 Ascending aorta dissection not beyond arch with rupture
      BD50.1Z Ascending aorta dissection not beyond arch, without mention of perforation or rupture
    BD50.2 Descending aorta dissection and distal propagation
      BD50.20 Descending aorta dissection and distal propagation with perforation
      BD50.21 Descending aorta dissection and distal propagation with rupture
      BD50.2Y Other specified descending aorta dissection and distal propagation
      BD50.2Z Descending aorta dissection and distal propagation, unspecified
    BD50.3 Thoracic aortic aneurysm
      BD50.30 Thoracic aortic aneurysm with perforation
      BD50.31 Thoracic aortic aneurysm with rupture
      BD50.3Z Thoracic aortic aneurysm, without mention of perforation or rupture
    BD50.4 Abdominal aortic aneurysm
      BD50.40 Abdominal aortic aneurysm with perforation
      BD50.41 Abdominal aortic aneurysm with rupture
      BD50.4Z Abdominal aortic aneurysm, without mention of perforation or rupture
    BD50.5 Thoracoabdominal aortic aneurysm
      BD50.50 Thoracoabdominal aortic aneurysm with perforation
      BD50.51 Thoracoabdominal aortic aneurysm with rupture
      BD50.5Z Thoracoabdominal aortic aneurysm, without mention of perforation or rupture
    BD50.Z Aortic aneurysm or dissection, unspecified
  BD51 Arterial aneurysm or dissection, excluding aorta
    BD51.0 Aneurysm or dissection of carotid artery
    BD51.1 Aneurysm or dissection of vertebral artery
    BD51.2 Aneurysm or dissection of other precerebral arteries
    BD51.3 Aneurysm or dissection of artery of upper extremity
    BD51.4 Aneurysm or dissection of renal artery
    BD51.5 Aneurysm or dissection of iliac artery
    BD51.6 Aneurysm or dissection of artery of lower extremity
    BD51.Y Aneurysm or dissection of other artery, excluding aorta
    BD51.Z Aneurysm or dissection of unspecified artery
  BD52 Certain specified disorders of arteries or arterioles
    BD52.0 Segmental arterial mediolysis
    BD52.1 Arteriovenous fistula, acquired
    BD52.2 Stricture of artery
    BD52.3 Rupture of artery
    BD52.4 Necrosis of artery
    BD52.5 Coeliac artery compression syndrome
    BD52.6 Congenital great vessel related acquired abnormality
    BD52.7 Certain acquired abnormalities of aorta
      BD52.70 Acquired abnormality of aortic arch branch
      BD52.71 Acquired ascending aorta or root dilation
      BD52.7Y Other specified acquired abnormalities of aorta
      BD52.7Z Acquired abnormalities of aorta, unspecified
  BD53 Secondary disorders of arteries or arterioles
    BD53.0 Arterial cystic medial diseases
    BD53.1 Hypothenar hammer syndrome
    BD53.2 Iliac artery arteriopathy
    BD53.3 Popliteal entrapment syndrome
    BD53.4 Cholesterol atheroembolism
      BD53.40 Cholesterol atheroembolism to kidneys
